MNXR194457: reaction in the MetaNetX namespace

Reaction: beta-D-Gal-(1->3)-beta-D-GalNAc-(1->4)-[alpha-Neu5Ac-(2->3)]-beta-D-Gal-(1->4)-D-Glc + an N-acyl-sphingoid base = a ganglioside GM1 + H2O
Mass and charge balanced.

The same reaction in each source database:
- Rhea 65544: a ganglioside GM1 + H2O = beta-D-Gal-(1->3)-beta-D-GalNAc-(1->4)-[alpha-Neu5Ac-(2->3)]-beta-D-Gal-(1->4)-D-Glc + an N-acyl-sphingoid base
